Organism: Saccharomyces cerevisiae S288C
Source: Gene Ontology annotations (SGD)

Targets (1):
- YPT31 (S000000833), Rab family GTPase YPT31: target of guanyl-nucleotide exchange factor activity, physical interaction, PMID 17041589

Protein: TRS130
Regulator gene: S000004831, transport protein particle complex II subunit TRS130
